LRP2: pathway-derived functional interactions
Reactome functional interaction network. Organism: Homo sapiens.

LRP2 acts on [catalysis, same complex, shared input] TCN2.
LRP2 acts on [catalysis] AGRN, APOA1, APOA2, APOA4, APOB, APOC2, APOC3, APOE, CUBN, GC, GPC1, GPC2, GPC3, GPC4, GPC5, GPC6, HSPG2, SDC1, SDC2, SDC3, SDC4.
LRP2 is acted on by [catalysis] APH1B, MMP14, MMP15, NCSTN, PSEN1, PSEN2, PSENEN.
LRP2 is functionally linked, without direction, to [same complex, shared input] AAK1, ACTR2, ACTR3, AMPH, AP2A1, AP2A2, AP2B1, AP2M1, AP2S1, ARPC1A, ARPC2, ARPC3, ARPC4, ARPC5, BIN1, CLTA, CLTB, CLTC, CLTCL1, CTTN, DAB2, DNAJC6, DNM2, EPS15, FCHO1, FCHO2, FNBP1, FNBP1L, GAK, GAPVD1, HIP1, HIP1R, HSPA8, ITSN1, LRPAP1, NECAP1, OCRL, PACSIN2, PIK3C2A, RAB5A, REPS1, SGIP1, SH3GL2, SHH, SNX9, SYNJ1, SYNJ2, TRIP10, WASL.
LRP2 is functionally linked, without direction, to [same complex] LDLRAP1.